WP696 (SBML model, repository egonw/xenobiotic-metabolism)

Publication: PMID 9118888, PMID 17702526, PMID 16970545, PMID 7889863, PMID 11952781, PMID 12510015, PMID 15660110

Benzene metabolism primarily takes place in the liver, to a variety of products that are transported to the bone marrow where additional metabolism occurs. Several metabolites of benzene are responsible for the toxic effects of benzene including reactive metabolites that covalently bind macromolecules and induce oxidative damage.
Proteins on this pathway have targeted assays available via the [https://assays.cancer.gov/available_assays?wp_id=WP696 CPTAC Assay Portal] Metabolic Process
[ARROW:aa851] Curved connections are not supported. [ARROW:aae88] Curved connections are not supported. [ARROW:b680d] Curved connections are not supported. [ARROW:bf0bc] Curved connections are not supported. [ARROW:d3bbf] Curved connections are not supported. [ARROW:d4d95] Curved connections are not supported. [ARROW:dcac1] Curved connections are not supported. [ARROW:de12e] Curved connections are not supported. [ARROW:f25b0] Curved connections are not supported.


Species
- 7,8-epoxy-benzo[a]pyrene: symbol species_0; initial 0
- CYP3A4: symbol species_1; initial 0; Ensembl ENSG00000160868
- Benzo[a]pyrene-7-sulfate: symbol species_2; initial 0; PubChem 23703977
- Benzo[a]pyrene-7,8-dione: symbol species_3; initial 0; PubChem 105020
- Glucuronosyltransferase: symbol species_4; initial 0
- Benzo[a]pyrene radical cation: symbol species_5; initial 0
- CYP1B1: symbol species_6; initial 0; Ensembl ENSG00000138061
- 9,10-epoxy-7,8-dihydroxy-7,8-dihydro-benzo[a]pyrene: symbol species_7; initial 0
- e1dcd: symbol species_8; initial 0
- CYP1B1: symbol species_9; initial 0; Ensembl ENSG00000138061
- AKR1C4: symbol species_10; initial 0; Ensembl ENSG00000198610
- SULT: symbol species_11; initial 0
- AKR1C1: symbol species_12; initial 0; Ensembl ENSG00000187134
- 9-hydroxy-benzo[a]pyrene: symbol species_13; initial 0
- Benzo[a]pyrene-3,6-dione: symbol species_14; initial 0
- AKR1A1: symbol species_15; initial 0; Ensembl ENSG00000117448
- CYP1A1: symbol species_16; initial 0; Ensembl ENSG00000140465
- Benzo[a]pyrene-1,6-dione: symbol species_17; initial 0; PubChem 18300
- 3-hydroxy-benzo[a]pyrene: symbol species_18; initial 0
- AKR1C2: symbol species_19; initial 0; Ensembl ENSG00000151632
- Benzo[a]pyrene-9-glucuronide: symbol species_20; initial 0
- Benzo[a]pyrene-6,12-dione: symbol species_21; initial 0
- Benzo[a]pyrene: symbol species_22; initial 0; PubChem 2336
- 7-hydroxy-benzo[a]pyrene: symbol species_23; initial 0
- Benzo[a]pyrene-9-sulfate: symbol species_24; initial 0; PubChem 149850
- Benzo[a]pyrene-7-glucuronide: symbol species_25; initial 0
- AKR1C3: symbol species_26; initial 0; Ensembl ENSG00000196139
- EPHX1: symbol species_27; initial 0; Ensembl ENSG00000143819
- 7,8-dihydroxy-7,8-dihydro-benzo[a]pyrene: symbol species_28; initial 0
- CYP1A1: symbol species_29; initial 0; Ensembl ENSG00000140465
- acbf0: symbol species_30; initial 0
- Cytochrome P450 peroxidase: symbol species_31; initial 0
- 6-hydroxy-benzo[a]pyrene: symbol species_32; initial 0
- edffa: symbol species_33; initial 0

Reactions
1. f54ba (biochemical reaction): 9-hydroxy-benzo[a]pyrene => Benzo[a]pyrene-9-sulfate
   catalyst: SULT
2. dcac1 (biochemical reaction): Benzo[a]pyrene => Benzo[a]pyrene radical cation
   catalyst: Cytochrome P450 peroxidase
3. d3137 (biochemical reaction): Benzo[a]pyrene => 7,8-epoxy-benzo[a]pyrene
   catalyst: edffa
4. b680d (biochemical reaction): Benzo[a]pyrene => 3-hydroxy-benzo[a]pyrene
   catalyst: edffa
5. bf0bc (biochemical reaction): 7,8-epoxy-benzo[a]pyrene => 3-hydroxy-benzo[a]pyrene
6. f25b0 (biochemical reaction): 7,8-epoxy-benzo[a]pyrene => 9-hydroxy-benzo[a]pyrene
7. de12e (biochemical reaction): 7,8-epoxy-benzo[a]pyrene => 7-hydroxy-benzo[a]pyrene
8. e0d06 (biochemical reaction): 7-hydroxy-benzo[a]pyrene => Benzo[a]pyrene-7-glucuronide
   catalyst: Glucuronosyltransferase
9. eb567 (biochemical reaction): 6-hydroxy-benzo[a]pyrene => Benzo[a]pyrene-1,6-dione
10. d3bbf (biochemical reaction): 7,8-dihydroxy-7,8-dihydro-benzo[a]pyrene => Benzo[a]pyrene-7,8-dione
   catalyst: acbf0
11. aa851 (biochemical reaction): Benzo[a]pyrene => 7-hydroxy-benzo[a]pyrene
12. aae88 (biochemical reaction): 7,8-dihydroxy-7,8-dihydro-benzo[a]pyrene => 9,10-epoxy-7,8-dihydroxy-7,8-dihydro-benzo[a]pyrene
   catalyst: CYP1B1 (species_9)
13. f2245 (biochemical reaction): 7-hydroxy-benzo[a]pyrene => Benzo[a]pyrene-7-sulfate
   catalyst: SULT
14. d4d95 (biochemical reaction): Benzo[a]pyrene => 9-hydroxy-benzo[a]pyrene
15. f3e0d (biochemical reaction): 7,8-epoxy-benzo[a]pyrene => 7,8-dihydroxy-7,8-dihydro-benzo[a]pyrene
   catalyst: EPHX1
16. a23db (biochemical reaction): 9-hydroxy-benzo[a]pyrene => Benzo[a]pyrene-9-glucuronide
   catalyst: Glucuronosyltransferase
17. f2eac (biochemical reaction): 6-hydroxy-benzo[a]pyrene => Benzo[a]pyrene-6,12-dione
18. b08b9 (biochemical reaction): 6-hydroxy-benzo[a]pyrene => Benzo[a]pyrene-3,6-dione
19. c3980 (biochemical reaction): Benzo[a]pyrene radical cation => 6-hydroxy-benzo[a]pyrene